References for The Fluorescent Probe (Tetraphenylethene) Anion Transporter (FP-AT) Family (TC 1.D.166)

Akhtar, N., , O. Biswas, , and D. Manna,. (2021). Stimuli-responsive transmembrane anion transport by AIE-active fluorescent probes. Org Biomol Chem 19: 7446-7459.